# RNF115
Type: protein
Organism: Homo sapiens
Identifier: Q9Y4L5
Protein name: E3 ubiquitin-protein ligase RNF115

Curated causal relations that act on it:
- Ub:E2 (complex: E2 conjugating enzyme, Ubiquitin) up-regulates the activity of RNF115 by ubiquitination.
  Evidence (PMID 34199813; Homo sapiens): The ubiquitination process is mediated sequentially by three classes of enzymes consisting of a Ub-activating enzyme E1, a Ub-conjugating enzyme E2, and a Ub ligase E3. Ub is first activated by E1 in an adenosine 5′-triphosphate (ATP)-dependent manner t